Organism: Phytophthora nicotianae (Potato buckeye rot agent) (Phytophthora parasitica)

Sub-pathway: L-tryptophan from chorismate
Step 3 of 5: Tryptophan biosynthesis protein TRP1, gene TRP1, UniProt P24920, EC 4.1.1.48, 5.3.1.24
  N-(5-phospho-beta-D-ribosyl)anthranilate = 1-(2-carboxyphenylamino)-1-deoxy-D-ribulose 5-phosphate [RHEA:21540]
  1-(2-carboxyphenylamino)-1-deoxy-D-ribulose 5-phosphate + H(+) = (1S,2R)-1-C-(indol-3-yl)glycerol 3-phosphate + CO2 + H2O [RHEA:23476]
Step 4 of 5: Tryptophan biosynthesis protein TRP1, gene TRP1, UniProt P24920, EC 4.1.1.48, 5.3.1.24
  N-(5-phospho-beta-D-ribosyl)anthranilate = 1-(2-carboxyphenylamino)-1-deoxy-D-ribulose 5-phosphate [RHEA:21540]
  1-(2-carboxyphenylamino)-1-deoxy-D-ribulose 5-phosphate + H(+) = (1S,2R)-1-C-(indol-3-yl)glycerol 3-phosphate + CO2 + H2O [RHEA:23476]
  Function: Bifunctional enzyme that catalyzes two sequential steps of tryptophan biosynthetic pathway.

Pathway: L-tryptophan biosynthesis (amino-acid biosynthesis) in Phytophthora nicotianae (Potato buckeye rot agent) (Phytophthora parasitica).
